AR (androgen receptor) (part 9 of 9)
Homo sapiens, OmniPath curated transcription factor targets

Targets, with the resources that list them, continued:
- TMEM101: HTRIdb; PMID 20610535
- TMEM102: HTRIdb; PMID 20610535
- TMEM107: HTRIdb; PMID 20610535
- TMEM108: HTRIdb; PMID 20610535
- TMEM11 (transmembrane protein 11): HTRIdb; PMID 20610535
- TMEM123: HTRIdb; PMID 20610535
- TMEM130: HTRIdb; PMID 20610535
- TMEM131: HTRIdb; PMID 20610535
- TMEM131L: HTRIdb; PMID 20610535
- TMEM14C: HTRIdb; PMID 20610535
- TMEM14EP: HTRIdb; PMID 20610535
- TMEM150A: HTRIdb; PMID 20610535
- TMEM156: HTRIdb; PMID 20610535
- TMEM158: HTRIdb; PMID 20610535
- TMEM163: HTRIdb; PMID 20610535
- TMEM164: HTRIdb; PMID 20610535
- TMEM165: HTRIdb; PMID 20610535
- TMEM169: HTRIdb; PMID 20610535
- TMEM170B (transmembrane protein 170B): HTRIdb; PMID 20610535
- TMEM171: HTRIdb; PMID 20610535
- TMEM178A: DoRothEA, HTRIdb, PAZAR; PMID 20610535
- TMEM18: HTRIdb; PMID 20610535
- TMEM181: HTRIdb; PMID 20610535
- TMEM184B: HTRIdb; PMID 20610535
- TMEM205: HTRIdb; PMID 20610535
- TMEM217: HTRIdb; PMID 20610535
- TMEM219: HTRIdb; PMID 20610535
- TMEM232: HTRIdb; PMID 20610535
- TMEM233: HTRIdb; PMID 20610535
- TMEM236: HTRIdb; PMID 20610535
- TMEM237: HTRIdb; PMID 20610535
- TMEM244: HTRIdb; PMID 20610535
- TMEM245: DoRothEA, HTRIdb, ReMap; PMID 20610535
- TMEM250: HTRIdb; PMID 20610535
- TMEM253: HTRIdb; PMID 20610535
- TMEM255A: HTRIdb; PMID 20610535
- TMEM259: HTRIdb; PMID 20610535
- TMEM266: HTRIdb; PMID 20610535
- TMEM268: HTRIdb; PMID 20610535
- TMEM270: CollecTRI, DoRothEA, ExTRI, HTRIdb, TFactS; PMID 17624924, 20610535
- TMEM39B: HTRIdb; PMID 20610535
- TMEM40: HTRIdb; PMID 20610535
- TMEM43: HTRIdb; PMID 20610535
- TMEM44: HTRIdb; PMID 20610535
- TMEM45A: HTRIdb; PMID 20610535
- TMEM45B (transmembrane protein 45B): HTRIdb; PMID 20610535
- TMEM47 (transmembrane protein 47): HTRIdb; PMID 20610535
- TMEM50A: HTRIdb; PMID 20610535
- TMEM50B: HTRIdb; PMID 20610535
- TMEM51 (transmembrane protein 51): HTRIdb; PMID 20610535
- TMEM53: HTRIdb; PMID 20610535
- TMOD2: HTRIdb; PMID 20610535
- TMOD3: HTRIdb; PMID 20610535
- TMPRSS11D (transmembrane serine protease 11D): HTRIdb; PMID 20610535
- TMPRSS11E (transmembrane serine protease 11E): HTRIdb; PMID 20610535
- TMPRSS15: HTRIdb; PMID 20610535
- TMPRSS2: CollecTRI, DoRothEA, DoRothEA-A, DoRothEA-reviews, ExTRI, HTRIdb, IntAct, ReMap, SIGNOR, TRRUST; PMID 19176386, 20308527, 20610535, 20623637, 21761340, 23192983, 24505269
- TMPRSS7: HTRIdb; PMID 20610535
- TMSB10: DoRothEA, HTRIdb, JASPAR, RegNetwork, TRED; PMID 20610535
- TMSB4X: CollecTRI, GEREDB, HTRIdb; PMID 17916567, 20610535
- TMT1A: HTRIdb; PMID 20610535
- TMTC1: DoRothEA, HTRIdb, ReMap; PMID 20610535
- TMX4: HTRIdb; PMID 20610535
- TNC: DoRothEA, HTRIdb, ReMap; PMID 20610535
- TNFAIP3: HTRIdb; PMID 20610535
- TNFAIP6: HTRIdb; PMID 20610535
- TNFAIP8: HTRIdb; PMID 20610535
- TNFRSF10A: HTRIdb; PMID 20610535
- TNFRSF19: HTRIdb; PMID 20610535
- TNFRSF1A: CollecTRI, DoRothEA, DoRothEA-A, DoRothEA-reviews, HTRIdb, JASPAR; PMID 17721441, 20610535
- TNFRSF1B: CollecTRI, DoRothEA, ExTRI, HTRIdb, RegNetwork, TRED; PMID 7476976, 20610535
- TNFRSF8: HTRIdb; PMID 20610535
- TNFRSF9: HTRIdb; PMID 20610535
- TNFSF15: HTRIdb; PMID 20610535
- TNFSF18: HTRIdb; PMID 20610535
- TNFSF4: HTRIdb; PMID 20610535
- TNFSF8: HTRIdb; PMID 20610535
- TNIK: HTRIdb; PMID 20610535
- TNIP1: HTRIdb; PMID 20610535
- TNIP3: HTRIdb; PMID 20610535
- TNK2: HTRIdb; PMID 20610535
- TNNI1: HTRIdb; PMID 20610535
- TNNT2: HTRIdb; PMID 20610535
- TNRC6B: DoRothEA, HTRIdb, ReMap; PMID 20610535
- TNS1: HTRIdb; PMID 20610535
- TNS2: HTRIdb; PMID 20610535
- TNS3: ARACNe-GTEx, DoRothEA, HTRIdb, ReMap; PMID 20610535
- TNS4: HTRIdb; PMID 20610535
- TNXB: HTRIdb; PMID 20610535
- TOGARAM2: HTRIdb; PMID 20610535
- TOM1: HTRIdb; PMID 20610535
- TOM1L1: DoRothEA, HTRIdb, PAZAR; PMID 20610535
- TOM1L2: HTRIdb; PMID 20610535
- TOMM20: HTRIdb; PMID 20610535
- TOMM22: HTRIdb; PMID 20610535
- TOMM34: HTRIdb; PMID 20610535
- TOMM70: HTRIdb; PMID 20610535
- TOP1: HTRIdb; PMID 20610535
- TOP2B: HTRIdb; PMID 20610535
- TOP3B: HTRIdb; PMID 20610535
- TOPBP1: HTRIdb; PMID 20610535
- TOX (thymocyte selection associated high mobility group box): HTRIdb; PMID 20610535
- TOX2: HTRIdb; PMID 20610535
- TP53BP1: HTRIdb; PMID 20610535
- TP53BP2: HTRIdb; PMID 20610535
- TP53I3: HTRIdb; PMID 20610535
- TP53INP1: HTRIdb; PMID 20610535
- TP53INP2: HTRIdb; PMID 20610535
- TP63: CollecTRI, ExTRI, HTRIdb; PMID 21303954, 20610535
- TP73: HTRIdb; PMID 20610535
- TPCN1: HTRIdb; PMID 20610535
- TPCN2: HTRIdb; PMID 20610535
- TPD52: DoRothEA, HTRIdb, ReMap; PMID 20610535
- TPD52L1: DoRothEA, HTRIdb, ReMap; PMID 20610535
- TPD52L2: HTRIdb; PMID 20610535
- TPM1: HTRIdb; PMID 20610535
- TPM2 (tropomyosin 2): HTRIdb; PMID 20610535
- TPM3: HTRIdb; PMID 20610535
- TPM4: HTRIdb; PMID 20610535
- TPMT: HTRIdb; PMID 20610535
- TPRG1: DoRothEA, HTRIdb, PAZAR, ReMap; PMID 20610535
- TPST1: HTRIdb; PMID 20610535
- TPST2: HTRIdb; PMID 20610535
- TPT1: HTRIdb; PMID 20610535
- TPX2: HTRIdb; PMID 20610535
- TRA2B: HTRIdb; PMID 20610535
- TRABD2A: HTRIdb; PMID 20610535
- TRAF1: HTRIdb; PMID 20610535
- TRAF3IP2 (TRAF3 interacting protein 2): HTRIdb; PMID 20610535
- TRAF3IP3: HTRIdb; PMID 20610535
- TRAJ31: HTRIdb; PMID 20610535
- TRAK1 (trafficking kinesin protein 1): HTRIdb; PMID 20610535
- TRAK2: HTRIdb; PMID 20610535
- TRAM1: HTRIdb; PMID 20610535
- TRAM2: HTRIdb; PMID 20610535
- TRAPPC10 (trafficking protein particle complex subunit 10): HTRIdb; PMID 20610535
- TRAPPC12 (trafficking protein particle complex subunit 12): HTRIdb; PMID 20610535
- TRAPPC2: HTRIdb; PMID 20610535
- TRAPPC3: HTRIdb; PMID 20610535
- TRAPPC8: HTRIdb; PMID 20610535
- TRAPPC9: DoRothEA, HTRIdb, ReMap; PMID 20610535
- TRAV35 (T cell receptor alpha variable 35): HTRIdb; PMID 20610535
- TRAV36DV7: HTRIdb; PMID 20610535
- TRBV10-3: HTRIdb; PMID 20610535
- TRBV11-2: HTRIdb; PMID 20610535
- TRBV11-3: HTRIdb; PMID 20610535
- TRBV12-3: HTRIdb; PMID 20610535
- TRBV12-4: HTRIdb; PMID 20610535
- TRBV13: HTRIdb; PMID 20610535
- TRBV16: HTRIdb; PMID 20610535
- TRBV17: HTRIdb; PMID 20610535
- TRBV18: HTRIdb; PMID 20610535
- TRBV19: HTRIdb; PMID 20610535
- TRBV5-4: HTRIdb; PMID 20610535
- TRBV6-5: HTRIdb; PMID 20610535
- TRBV6-6: HTRIdb; PMID 20610535
- TRBV7-4: HTRIdb; PMID 20610535
- TRBV7-9: HTRIdb; PMID 20610535
- TRDMT1: HTRIdb; PMID 20610535
- TRERF1: HTRIdb; PMID 20610535
- TRHR: HTRIdb; PMID 20610535
- TRIB2: HTRIdb; PMID 20610535
- TRIL: HTRIdb; PMID 20610535
- TRIM16: HTRIdb; PMID 20610535
- TRIM16L: HTRIdb; PMID 20610535
- TRIM2: HTRIdb; PMID 20610535
- TRIM25: HTRIdb; PMID 20610535
- TRIM38: HTRIdb; PMID 20610535
- TRIM41: DoRothEA, HTRIdb, PAZAR; PMID 20610535
- TRIM52: HTRIdb; PMID 20610535
- TRIM55: HTRIdb; PMID 20610535
- TRIM56: HTRIdb; PMID 20610535
- TRIM59: HTRIdb; PMID 20610535
- TRIM61: HTRIdb; PMID 20610535
- TRIM66 (tripartite motif containing 66): HTRIdb; PMID 20610535
- TRIM69: HTRIdb; PMID 20610535
- TRIM71: HTRIdb; PMID 20610535
- TRIM9: HTRIdb; PMID 20610535
- TRIO: DoRothEA, HTRIdb, ReMap; PMID 20610535
- TRIOBP: HTRIdb; PMID 20610535
- TRIP10: HTRIdb; PMID 20610535
- TRIP11: HTRIdb; PMID 20610535
- TRIP12: HTRIdb; PMID 20610535
- TRIP4: HTRIdb; PMID 20610535
- TRIP6: HTRIdb; PMID 20610535
- TRIT1 (tRNA isopentenyltransferase 1): HTRIdb; PMID 20610535
- TRMT11: HTRIdb; PMID 20610535
- TRMT1L: HTRIdb; PMID 20610535
- TRMT5: HTRIdb; PMID 20610535
- TRMT6: HTRIdb; PMID 20610535
- TRNP1: HTRIdb; PMID 20610535
- TRPC4: HTRIdb; PMID 20610535
- TRPC4AP: HTRIdb; PMID 20610535
- TRPM1: HTRIdb; PMID 20610535
- TRPM3: HTRIdb; PMID 20610535
- TRPM8: CollecTRI, GEREDB, HTRIdb; PMID 15947109, 20610535
- TRPS1: CollecTRI, DoRothEA, DoRothEA-A, GEREDB, HTRIdb, ReMap, RegNetwork, TRED, TRRUST; PMID 15613454, 20610535
- TRPT1: HTRIdb; PMID 20610535
- TRRAP (transformation/transcription domain associated protein): HTRIdb; PMID 20610535
- TRUB2: HTRIdb; PMID 20610535
- TSC1: CollecTRI, DoRothEA, HTRIdb, TRRUST; PMID 21036700, 20610535
- TSC2: CollecTRI, DoRothEA, HTRIdb, TRRUST; PMID 21036700, 20610535
- TSC22D2: HTRIdb; PMID 20610535
- TSC22D3: HTRIdb; PMID 20610535
- TSEN15: HTRIdb; PMID 20610535
- TSEN2: HTRIdb; PMID 20610535
- TSHZ1: HTRIdb; PMID 20610535
- TSHZ3: HTRIdb; PMID 20610535
- TSLIG1: HTRIdb; PMID 20610535
- TSLIG2: HTRIdb; PMID 20610535
- TSN: HTRIdb; PMID 20610535
- TSPAN15: HTRIdb; PMID 20610535
- TSPAN18: HTRIdb; PMID 20610535
- TSPAN19: HTRIdb; PMID 20610535
- TSPAN2: HTRIdb; PMID 20610535
- TSPAN3: HTRIdb; PMID 20610535
- TSPAN5: HTRIdb; PMID 20610535
- TSPAN7: HTRIdb; PMID 20610535
- TSPAN9: HTRIdb; PMID 20610535
- TSPYL2: HTRIdb; PMID 20610535
- TSPYL4: HTRIdb; PMID 20610535
- TSSK3: HTRIdb; PMID 20610535
- TSTD2: HTRIdb; PMID 20610535
- TTC12: HTRIdb; PMID 20610535
- TTC13 (tetratricopeptide repeat domain 13): HTRIdb; PMID 20610535
- TTC19: HTRIdb; PMID 20610535
- TTC21A: HTRIdb; PMID 20610535
- TTC21B: HTRIdb; PMID 20610535
- TTC28: HTRIdb; PMID 20610535
- TTC32: HTRIdb; PMID 20610535
- TTC39B (tetratricopeptide repeat domain 39B): HTRIdb; PMID 20610535
- TTC39C: HTRIdb; PMID 20610535
- TTC41P: HTRIdb; PMID 20610535
- TTC7A: HTRIdb; PMID 20610535
- TTC7B: HTRIdb; PMID 20610535
- TTC8: HTRIdb; PMID 20610535
- TTF2: HTRIdb; PMID 20610535
- TTI1: HTRIdb; PMID 20610535
- TTI2: HTRIdb; PMID 20610535
- TTLL1: HTRIdb; PMID 20610535
- TTLL4: HTRIdb; PMID 20610535
- TTLL5: HTRIdb; PMID 20610535
- TTLL7: HTRIdb; PMID 20610535
- TTN: HTRIdb; PMID 20610535
- TTPAL: HTRIdb; PMID 20610535
- TUBA1C: HTRIdb; PMID 20610535
- TUBA4A: HTRIdb; PMID 20610535
- TUBB: HTRIdb; PMID 20610535
- TUBB1: HTRIdb; PMID 20610535
- TUBB2B: HTRIdb; PMID 20610535
- TUFT1: HTRIdb; PMID 20610535
- TULP4: HTRIdb; PMID 20610535
- TUT4: HTRIdb; PMID 20610535
- TUT7 (terminal uridylyl transferase 7): HTRIdb; PMID 20610535
- TWSG1: HTRIdb; PMID 20610535
- TXK (TXK tyrosine kinase): HTRIdb; PMID 20610535
- TXLNB: HTRIdb; PMID 20610535
- TXLNG: HTRIdb; PMID 20610535
- TXNDC11: HTRIdb; PMID 20610535
- TXNDC12: HTRIdb; PMID 20610535
- TXNDC16: HTRIdb; PMID 20610535
- TXNDC9: HTRIdb; PMID 20610535
- TXNIP: HTRIdb; PMID 20610535
- TXNRD1: HTRIdb; PMID 20610535
- TXNRD2 (thioredoxin reductase 2): HTRIdb; PMID 20610535
- TXNRD3: HTRIdb; PMID 20610535
- TYW1: HTRIdb; PMID 20610535
- TYW1B: HTRIdb; PMID 20610535
- TYW3: HTRIdb; PMID 20610535
- U2SURP (U2 snRNP associated SURP domain containing): HTRIdb; PMID 20610535
- UACA: HTRIdb; PMID 20610535
- UAP1: HTRIdb; PMID 20610535
- UBA2: HTRIdb; PMID 20610535
- UBA3: HTRIdb; PMID 20610535
- UBA5 (ubiquitin like modifier activating enzyme 5): HTRIdb; PMID 20610535
- UBAC2: HTRIdb; PMID 20610535
- UBAP1: HTRIdb; PMID 20610535
- UBAP2: HTRIdb; PMID 20610535
- UBAP2L: HTRIdb; PMID 20610535
- UBASH3B: HTRIdb; PMID 20610535
- UBC: CollecTRI, DoRothEA, DoRothEA-A, DoRothEA-reviews, ExTRI, HTRIdb; PMID 17409431, 17721441, 20610535
- UBE2C: CollecTRI, ExTRI, SIGNOR; PMID 19632176, 21593191
- UBE2D2: HTRIdb; PMID 20610535
- UBE2D3 (ubiquitin conjugating enzyme E2 D3): CollecTRI, DoRothEA, DoRothEA-A, DoRothEA-reviews, HTRIdb; PMID 17721441, 20610535
- UBE2E2: HTRIdb; PMID 20610535
- UBE2E3: HTRIdb; PMID 20610535
- UBE2G1: HTRIdb; PMID 20610535
- UBE2H: HTRIdb; PMID 20610535
- UBE2J2: HTRIdb; PMID 20610535
- UBE2O (ubiquitin conjugating enzyme E2 O): HTRIdb; PMID 20610535
- UBE2Q2: HTRIdb; PMID 20610535
- UBE2R2: HTRIdb; PMID 20610535
- UBE2U: HTRIdb; PMID 20610535
- UBE2V2: HTRIdb; PMID 20610535
- UBE3A: DoRothEA, HTRIdb, RegNetwork, TRED; PMID 20610535
- UBE3C: HTRIdb; PMID 20610535
- UBE3D: HTRIdb; PMID 20610535
- UBE4A: HTRIdb; PMID 20610535
- UBE4B: HTRIdb; PMID 20610535
- UBIAD1: HTRIdb; PMID 20610535
- UBL3: HTRIdb; PMID 20610535
- UBOX5: HTRIdb; PMID 20610535
- UBP1: HTRIdb; PMID 20610535
- UBQLN2 (ubiquilin 2): HTRIdb; PMID 20610535
- UBR2: HTRIdb; PMID 20610535
- UBR4: HTRIdb; PMID 20610535
- UBR5: HTRIdb; PMID 20610535
- UBTD1: HTRIdb; PMID 20610535
- UBTFL6: HTRIdb; PMID 20610535
- UBXN11: HTRIdb; PMID 20610535
- UBXN2B: HTRIdb; PMID 20610535
- UBXN4: HTRIdb; PMID 20610535
- UBXN7: HTRIdb; PMID 20610535
- UCK2: HTRIdb; PMID 20610535
- UCN: CollecTRI, DoRothEA, SIGNOR, TRRUST; PMID 23801677
- UFD1: HTRIdb; PMID 20610535
- UFM1: HTRIdb; PMID 20610535
- UFSP2: HTRIdb; PMID 20610535
- UGCG: HTRIdb; PMID 20610535
- UGDH: HTRIdb; PMID 20610535
- UGGT1: HTRIdb; PMID 20610535
- UGP2: HTRIdb; PMID 20610535
- UGT2B15: CollecTRI, DoRothEA, ExTRI, HOCOMOCO, IntAct, NTNU.Curated, TRRUST; PMID 18302198
- UGT2B7: HTRIdb; PMID 20610535
- UHRF1: HTRIdb; PMID 20610535
- UHRF2: HTRIdb; PMID 20610535
- ULBP1: HTRIdb; PMID 20610535
- ULK4: DoRothEA, HTRIdb, PAZAR; PMID 20610535
- UMODL1: HTRIdb; PMID 20610535
- UMODL1-AS1: HTRIdb; PMID 20610535
- UNC13B: HTRIdb; PMID 20610535
- UNC5B (unc-5 netrin receptor B): HTRIdb; PMID 20610535
- UNC5C: HTRIdb; PMID 20610535
- UPF1: HTRIdb; PMID 20610535
- UPK3B: HTRIdb; PMID 20610535
- UPP1: HTRIdb; PMID 20610535
- UQCC1: HTRIdb; PMID 20610535
- UQCR10: HTRIdb; PMID 20610535
- URB2: HTRIdb; PMID 20610535
- URGCP: HTRIdb; PMID 20610535
- USF3: HTRIdb; PMID 20610535
- USH2A: HTRIdb; PMID 20610535
- USHBP1: HTRIdb; PMID 20610535
- USO1: HTRIdb; PMID 20610535
- USP10: HTRIdb; PMID 20610535
- USP12: HTRIdb; PMID 20610535
- USP13: HTRIdb; PMID 20610535
- USP2: HTRIdb; PMID 20610535
- USP25: HTRIdb; PMID 20610535
- USP26: CollecTRI, DoRothEA, TRRUST; PMID 20501646
- USP3: HTRIdb; PMID 20610535
- USP31: HTRIdb; PMID 20610535
- USP32: HTRIdb; PMID 20610535
- USP34: HTRIdb; PMID 20610535
- USP37: HTRIdb; PMID 20610535
- USP4: HTRIdb; PMID 20610535
- USP40: HTRIdb; PMID 20610535
- USP45: HTRIdb; PMID 20610535
- USP46: HTRIdb; PMID 20610535
- USP48: DoRothEA, HTRIdb, PAZAR; PMID 20610535
- USP49: HTRIdb; PMID 20610535
- USP53: HTRIdb; PMID 20610535
- USP54 (ubiquitin specific peptidase 54): HTRIdb; PMID 20610535
- USP6NL: HTRIdb; PMID 20610535
- USP7: HTRIdb; PMID 20610535
- USP9X: HTRIdb; PMID 20610535
- UST: DoRothEA, HTRIdb, ReMap; PMID 20610535
- UTP11 (UTP11 small subunit processome component): HTRIdb; PMID 20610535
- UTP25: HTRIdb; PMID 20610535
- UTRN: DoRothEA, HTRIdb, ReMap; PMID 20610535
- UTY: HTRIdb; PMID 20610535
- UXS1: HTRIdb; PMID 20610535
- VAC14 (VAC14 component of PIKFYVE complex): HTRIdb; PMID 20610535
- VAMP2: HTRIdb; PMID 20610535
- VAMP4 (vesicle associated membrane protein 4): HTRIdb; PMID 20610535
- VAMP5: HTRIdb; PMID 20610535
- VAMP8 (vesicle associated membrane protein 8): HTRIdb; PMID 20610535
- VANGL1: HTRIdb; PMID 20610535
- VAPA: CollecTRI, DoRothEA, DoRothEA-A, DoRothEA-reviews, HTRIdb; PMID 17721441, 20610535
- VAPB: HTRIdb; PMID 20610535
- VARS2: HTRIdb; PMID 20610535
- VASH2: HTRIdb; PMID 20610535
- VASP: HTRIdb; PMID 20610535
- VAV2: HTRIdb; PMID 20610535
- VAV3: DoRothEA, HTRIdb, ReMap; PMID 20610535
- VCAM1: CollecTRI, ExTRI, GEREDB, HTRIdb; PMID 12020745, 14684616, 18451309, 20610535
- VCAN: CollecTRI, ExTRI, GEREDB, HTRIdb; PMID 17728259, 20610535
- VCF1: HTRIdb; PMID 20610535
- VCL (vinculin): HTRIdb; PMID 20610535
- VCPIP1 (valosin containing protein interacting protein 1): HTRIdb; PMID 20610535
- VDAC1: HTRIdb; PMID 20610535
- VDAC2 (voltage dependent anion channel 2): HTRIdb; PMID 20610535
- VEGFA (vascular endothelial growth factor A): CollecTRI, DoRothEA, ExTRI, GEREDB, NTNU.Curated, RegNetwork, TRED, TRRUST; PMID 15003169, 16007189, 18612129, 18768969, 23369005
- VEGFC: HTRIdb; PMID 20610535
- VEPH1: HTRIdb; PMID 20610535
- VEZF1: HTRIdb; PMID 20610535
- VGLL2: HTRIdb; PMID 20610535
- VGLL3: HTRIdb; PMID 20610535
- VGLL4 (vestigial like family member 4): DoRothEA, HTRIdb, ReMap; PMID 20610535
- VIM: CollecTRI, DoRothEA, GEREDB, TRRUST; PMID 18535113
- VIPR2: HTRIdb; PMID 20610535
- VIT: HTRIdb; PMID 20610535
- VLDLR (very low density lipoprotein receptor): HTRIdb; PMID 20610535
- VMA22: HTRIdb; PMID 20610535
- VMP1: DoRothEA, HTRIdb, ReMap; PMID 20610535
- VOPP1: HTRIdb; PMID 20610535
- VPS13B: DoRothEA, HTRIdb, ReMap; PMID 20610535
- VPS13C: HTRIdb; PMID 20610535
- VPS13D: DoRothEA, HTRIdb, ReMap; PMID 20610535
- VPS36: HTRIdb; PMID 20610535
- VPS37B: HTRIdb; PMID 20610535
- VPS41: HTRIdb; PMID 20610535
- VPS45 (vacuolar protein sorting 45 homolog): HTRIdb; PMID 20610535
- VPS52: CollecTRI, ExTRI, HTRIdb; PMID 16949732, 20610535
- VPS53 (VPS53 subunit of GARP complex): HTRIdb; PMID 20610535
- VPS54: HTRIdb; PMID 20610535
- VPS72: HTRIdb; PMID 20610535
- VRK2: HTRIdb; PMID 20610535
- VRK3: HTRIdb; PMID 20610535
- VSIG8: HTRIdb; PMID 20610535
- VSIR: HTRIdb; PMID 20610535
- VSNL1: HTRIdb; PMID 20610535
- VSTM1: HTRIdb; PMID 20610535
- VTA1: HTRIdb; PMID 20610535
- VTCN1: HTRIdb; PMID 20610535
- VTI1A: HTRIdb; PMID 20610535
- VWA2: HTRIdb; PMID 20610535
- VWA8: HTRIdb; PMID 20610535
- VWCE (von Willebrand factor C and EGF domains): HTRIdb; PMID 20610535
- VWF: HTRIdb; PMID 20610535
- VXN: HTRIdb; PMID 20610535
- WARS2: HTRIdb; PMID 20610535
- WASF2: HTRIdb; PMID 20610535
- WASF3: HTRIdb; PMID 20610535
- WASHC2A: HTRIdb; PMID 20610535
- WASL: HTRIdb; PMID 20610535
- WBP1L: HTRIdb; PMID 20610535
- WBP4: HTRIdb; PMID 20610535
- WDFY1 (WD repeat and FYVE domain containing 1): HTRIdb; PMID 20610535
- WDFY2: HTRIdb; PMID 20610535
- WDFY3: DoRothEA, HTRIdb, ReMap; PMID 20610535
- WDHD1: HTRIdb; PMID 20610535
- WDR1: HTRIdb; PMID 20610535
- WDR12: HTRIdb; PMID 20610535
- WDR13: HTRIdb; PMID 20610535
- WDR17: HTRIdb; PMID 20610535
- WDR19: HTRIdb; PMID 20610535
- WDR26: HTRIdb; PMID 20610535
- WDR27 (WD repeat domain 27): HTRIdb; PMID 20610535
- WDR35: HTRIdb; PMID 20610535
- WDR43: HTRIdb; PMID 20610535
- WDR44: HTRIdb; PMID 20610535
- WDR46: HTRIdb; PMID 20610535
- WDR48: HTRIdb; PMID 20610535
- WDR59: HTRIdb; PMID 20610535
- WDR64: HTRIdb; PMID 20610535
- WDR7: HTRIdb; PMID 20610535
- WDR70: HTRIdb; PMID 20610535
- WDR75: HTRIdb; PMID 20610535
- WDR76: HTRIdb; PMID 20610535
- WDR82: HTRIdb; PMID 20610535
- WDTC1 (WD and tetratricopeptide repeats 1): HTRIdb; PMID 20610535
- WEE1: CollecTRI, DoRothEA, HTRIdb, SIGNOR, TRRUST; PMID 16281084, 20610535
- WFDC3: HTRIdb; PMID 20610535
- WFDC9: HTRIdb; PMID 20610535
- WHAMM: HTRIdb; PMID 20610535
- WHRN: HTRIdb; PMID 20610535
- WIPF1: HTRIdb; PMID 20610535
- WIPF2: HTRIdb; PMID 20610535
- WIPF3: HTRIdb; PMID 20610535
- WLS: HTRIdb; PMID 20610535
- WNK1: HTRIdb; PMID 20610535
- WNT10B: HTRIdb; PMID 20610535
- WNT2: CollecTRI, ExTRI, HTRIdb; PMID 18218096, 20610535
- WNT2B: HTRIdb; PMID 20610535
- WNT5A: HTRIdb; PMID 20610535
- WNT7B: CollecTRI, DoRothEA, TRRUST; PMID 21741601
- WSB1: HTRIdb; PMID 20610535
- WSB2: HTRIdb; PMID 20610535
- WTAP: HTRIdb; PMID 20610535
- WTIP: HTRIdb; PMID 20610535
- WWC1: DoRothEA, HTRIdb, ReMap; PMID 20610535
- WWC2: DoRothEA, HOCOMOCO, HTRIdb, ReMap; PMID 20610535
- WWC3: HTRIdb; PMID 20610535
- WWOX: HTRIdb; PMID 20610535
- WWTR1: HTRIdb; PMID 20610535
- XAF1: HTRIdb; PMID 20610535
- XBP1 (X-box binding protein 1): HTRIdb; PMID 20610535
- XDH: HTRIdb; PMID 20610535
- XG: HTRIdb; PMID 20610535
- XIAP: CollecTRI, DoRothEA, TRRUST; PMID 20589722
- XIRP1: HTRIdb; PMID 20610535
- XIRP2: HTRIdb; PMID 20610535
- XKR6: HTRIdb; PMID 20610535
- XKR8: HTRIdb; PMID 20610535
- XPA: CollecTRI, DoRothEA, DoRothEA-A, DoRothEA-reviews, HTRIdb; PMID 17721441, 20610535
- XPC: HTRIdb; PMID 20610535
- XPNPEP1: HTRIdb; PMID 20610535
- XPO1: HTRIdb; PMID 20610535
- XPO4: HTRIdb; PMID 20610535
- XPO6: HTRIdb; PMID 20610535
- XPR1 (xenotropic and polytropic retrovirus receptor 1): HTRIdb; PMID 20610535
- XRN1: HTRIdb; PMID 20610535
- XRN2: HTRIdb; PMID 20610535
- XXYLT1: DoRothEA, HTRIdb, ReMap; PMID 20610535
- XYLT1: DoRothEA, HTRIdb, PAZAR; PMID 20610535
- YAP1 (Yes1 associated transcriptional regulator): HTRIdb, KEGG; PMID 20610535
- YBX1: HTRIdb; PMID 20610535
- YBX3: HTRIdb; PMID 20610535
- YEATS2: HTRIdb; PMID 20610535
- YIF1B: HTRIdb; PMID 20610535
- YIPF1: HTRIdb; PMID 20610535
- YLPM1: HTRIdb; PMID 20610535
- YOD1: HTRIdb; PMID 20610535
- YPEL2: HTRIdb; PMID 20610535
- YRDC: HTRIdb; PMID 20610535
- YTHDC1: HTRIdb; PMID 20610535
- YTHDF1: HTRIdb; PMID 20610535
- YTHDF3: HTRIdb; PMID 20610535
- YWHAE: HTRIdb; PMID 20610535
- YWHAG: HTRIdb; PMID 20610535
- YWHAH: HTRIdb; PMID 20610535
- YWHAH-AS1: HTRIdb; PMID 20610535
- YWHAQ: HTRIdb; PMID 20610535
- YY1AP1: HTRIdb; PMID 20610535
- ZBED1: HTRIdb; PMID 20610535
- ZBED10P (zinc finger BED-type containing 10, pseudogene): HTRIdb; PMID 20610535
- ZBED11: HTRIdb; PMID 20610535
- ZBED8L: HTRIdb; PMID 20610535
- ZBTB1: HTRIdb; PMID 20610535
- ZBTB16: CollecTRI, DoRothEA, DoRothEA-A, ExTRI, HTRIdb, IntAct, PAZAR, ReMap; PMID 15334066, 16637071, 20610535
- ZBTB17: HTRIdb; PMID 20610535
- ZBTB18: HTRIdb; PMID 20610535
- ZBTB20: DoRothEA, HTRIdb, ReMap; PMID 20610535
- ZBTB21: HTRIdb; PMID 20610535
- ZBTB24 (zinc finger and BTB domain containing 24): HTRIdb; PMID 20610535
- ZBTB37: HTRIdb; PMID 20610535
- ZBTB38: HTRIdb; PMID 20610535
- ZBTB39 (zinc finger and BTB domain containing 39): HTRIdb; PMID 20610535
- ZBTB4: HTRIdb; PMID 20610535
- ZBTB40: HTRIdb; PMID 20610535
- ZBTB41: HTRIdb; PMID 20610535
- ZBTB43: HTRIdb; PMID 20610535
- ZBTB46: SIGNOR; PMID 30962287
- ZC2HC1C: HTRIdb; PMID 20610535
- ZC3H11A: HTRIdb; PMID 20610535
- ZC3H14: HTRIdb; PMID 20610535
- ZC3H15: HTRIdb; PMID 20610535
- ZC3H3: HTRIdb; PMID 20610535
- ZC3H4 (zinc finger CCCH-type containing 4): HTRIdb; PMID 20610535
- ZC3H7A: HTRIdb; PMID 20610535
- ZCCHC14: HTRIdb; PMID 20610535
- ZCCHC3: HTRIdb; PMID 20610535
- ZCCHC4: HTRIdb; PMID 20610535
- ZCCHC7: HTRIdb; PMID 20610535
- ZCRB1: HTRIdb; PMID 20610535
- ZDHHC14: HTRIdb; PMID 20610535
- ZDHHC21: HTRIdb; PMID 20610535
- ZDHHC7: HTRIdb; PMID 20610535
- ZEB1: HTRIdb; PMID 20610535
- ZEB2: HTRIdb; PMID 20610535
- ZFAND3: DoRothEA, HTRIdb, ReMap; PMID 20610535
- ZFAND5: HTRIdb; PMID 20610535
- ZFAND6: HTRIdb; PMID 20610535
- ZFHX3: HTRIdb; PMID 20610535
- ZFHX4: ARACNe-GTEx, CollecTRI, DoRothEA, DoRothEA-A, DoRothEA-reviews, HTRIdb; PMID 17721441, 20610535
- ZFP30: HTRIdb; PMID 20610535
- ZFP36: HTRIdb; PMID 20610535
- ZFP36L1: HTRIdb; PMID 20610535
- ZFP36L2 (ZFP36 like 2 zinc finger CCCH-type): HTRIdb; PMID 20610535
- ZFP91: HTRIdb; PMID 20610535
- ZFX: HTRIdb; PMID 20610535
- ZFYVE27: HTRIdb; PMID 20610535
- ZFYVE28: HTRIdb; PMID 20610535
- ZFYVE9 (zinc finger FYVE-type containing 9): HTRIdb; PMID 20610535
- ZG16B: HTRIdb; PMID 20610535
- ZHX3: HTRIdb; PMID 20610535
- ZKSCAN3 (zinc finger with KRAB and SCAN domains 3): HTRIdb; PMID 20610535
- ZKSCAN8: HTRIdb; PMID 20610535
- ZMAT3: HTRIdb; PMID 20610535
- ZMAT4: HTRIdb; PMID 20610535
- ZMIZ1: DoRothEA, HTRIdb, ReMap, RegNetwork, TRED; PMID 20610535
- ZMIZ2: HTRIdb; PMID 20610535
- ZMYM4: HTRIdb; PMID 20610535
- ZMYND11: HTRIdb; PMID 20610535
- ZMYND8 (zinc finger MYND-type containing 8): DoRothEA, HTRIdb, JASPAR, ReMap; PMID 20610535
- ZNF106: HTRIdb; PMID 20610535
- ZNF143: HTRIdb; PMID 20610535
- ZNF146: HTRIdb; PMID 20610535
- ZNF148: HTRIdb; PMID 20610535
- ZNF184: HTRIdb; PMID 20610535
- ZNF189: HTRIdb; PMID 20610535
- ZNF19: HTRIdb; PMID 20610535
- ZNF200: HTRIdb; PMID 20610535
- ZNF202: HTRIdb; PMID 20610535
- ZNF217: HTRIdb; PMID 20610535
- ZNF219: HTRIdb; PMID 20610535
- ZNF280B: HTRIdb; PMID 20610535
- ZNF280D: HTRIdb; PMID 20610535
- ZNF281: HTRIdb; PMID 20610535
- ZNF295-AS1: HTRIdb; PMID 20610535
- ZNF32: HTRIdb; PMID 20610535
- ZNF34: HTRIdb; PMID 20610535
- ZNF365: HTRIdb; PMID 20610535
- ZNF366: HTRIdb; PMID 20610535
- ZNF367: HTRIdb; PMID 20610535
- ZNF385A: HTRIdb; PMID 20610535
- ZNF385B: ARACNe-GTEx, DoRothEA, HTRIdb, ReMap; PMID 20610535
- ZNF385D: DoRothEA, HTRIdb, ReMap; PMID 20610535
- ZNF395: HTRIdb; PMID 20610535
- ZNF397: HTRIdb; PMID 20610535
- ZNF407: DoRothEA, HOCOMOCO, HTRIdb, PAZAR, ReMap; PMID 20610535
- ZNF41: HTRIdb; PMID 20610535
- ZNF430: HTRIdb; PMID 20610535
- ZNF436: HTRIdb; PMID 20610535
- ZNF436-AS1: HTRIdb; PMID 20610535
- ZNF438: HTRIdb; PMID 20610535
- ZNF451 (zinc finger protein 451): HTRIdb; PMID 20610535
- ZNF462: HTRIdb; PMID 20610535
- ZNF474: HTRIdb; PMID 20610535
- ZNF48: HTRIdb; PMID 20610535
- ZNF483: HTRIdb; PMID 20610535
- ZNF507: HTRIdb; PMID 20610535
- ZNF512: HTRIdb; PMID 20610535
- ZNF516: HTRIdb; PMID 20610535
- ZNF521: HTRIdb; PMID 20610535
- ZNF532: HTRIdb; PMID 20610535
- ZNF536: HTRIdb; PMID 20610535
- ZNF541: HTRIdb; PMID 20610535
- ZNF546: HTRIdb; PMID 20610535
- ZNF556: HTRIdb; PMID 20610535
- ZNF565: HTRIdb; PMID 20610535
- ZNF592: HTRIdb; PMID 20610535
- ZNF608: DoRothEA, HTRIdb, ReMap; PMID 20610535
- ZNF609: HTRIdb; PMID 20610535
- ZNF618: HTRIdb; PMID 20610535
- ZNF620: HTRIdb; PMID 20610535
- ZNF622: HTRIdb; PMID 20610535
- ZNF638: HTRIdb; PMID 20610535
- ZNF639: HTRIdb; PMID 20610535
- ZNF644: HTRIdb; PMID 20610535
- ZNF654: HTRIdb; PMID 20610535
- ZNF655: HTRIdb; PMID 20610535
- ZNF674: HTRIdb; PMID 20610535
- ZNF683: HTRIdb; PMID 20610535
- ZNF691: HTRIdb; PMID 20610535
- ZNF697: HTRIdb; PMID 20610535
- ZNF699: HTRIdb; PMID 20610535
- ZNF750 (zinc finger protein 750): HTRIdb; PMID 20610535
- ZNF771: HTRIdb; PMID 20610535
- ZNF774: HTRIdb; PMID 20610535
- ZNF782: HTRIdb; PMID 20610535
- ZNF787: HTRIdb; PMID 20610535
- ZNF792: HTRIdb; PMID 20610535
- ZNF827: HTRIdb; PMID 20610535
- ZNF860: HTRIdb; PMID 20610535
- ZNFX1: HTRIdb; PMID 20610535
- ZNG1B (Zn regulated GTPase metalloprotein activator 1B): HTRIdb; PMID 20610535
- ZNG1C: HTRIdb; PMID 20610535
- ZNG1E: HTRIdb; PMID 20610535
- ZNHIT1: HTRIdb; PMID 20610535
- ZNHIT6: HTRIdb; PMID 20610535
- ZNRF2: HTRIdb; PMID 20610535
- ZNRF3: HTRIdb; PMID 20610535
- ZP2: HTRIdb; PMID 20610535
- ZPLD1: DoRothEA, HTRIdb, ReMap; PMID 20610535
- ZRANB1: HTRIdb; PMID 20610535
- ZRANB2: HTRIdb; PMID 20610535
- ZSCAN16: HTRIdb; PMID 20610535
- ZSCAN26: HTRIdb; PMID 20610535
- ZSCAN30 (zinc finger and SCAN domain containing 30): HTRIdb; PMID 20610535
- ZSCAN31: HTRIdb; PMID 20610535
- ZSWIM2: HTRIdb; PMID 20610535
- ZSWIM4 (zinc finger SWIM-type containing 4): HTRIdb; PMID 20610535
- ZSWIM6: HTRIdb; PMID 20610535
- ZXDA: HTRIdb; PMID 20610535
- ZXDB: HTRIdb; PMID 20610535
- ZYG11A: HTRIdb; PMID 20610535
- ZYG11B: HTRIdb; PMID 20610535
- ZZZ3: HTRIdb; PMID 20610535
